GABA
Type: metabolite

Targets:
1. GABAB1 [Gabbr1] (agonist, full agonist; pIC50 4.5-4.6; rat; PMID 9069281)
2. GABAB receptor [Gabbr1|Gabbr2|Kctd8|Kctd12|Kctd16] (agonist, full agonist; pIC50 8.3; rat)
3. GABAB receptor [GABBR1|GABBR2|KCTD8|KCTD12|KCTD16] (agonist, full agonist; pKi 4.1-6.7; human; PMID 11082110, 12663046)
4. Glycine Receptor (All subtypes) (agonist, partial agonist; pEC50 0.0-1.2; rat; PMID 11559772, 8211147)